Reaction: H2O + Benzyloxycarbonyl-Ala-Ala-Nva-p-nitroanilide <-> 4-Nitroaniline + Benzyloxycarbonyl-Ala-Ala-Nva (SABIO-RK)

Bacillus subtilis: subtilisin (EC 3.4.21.62). Source: Subtilisin from Bacillus subtilis strain 72. The influence of substrate structure, temperature and pH on catalytic properties (PMID 1737049).
  - Benzyloxycarbonyl-Ala-Ala-Nva-p-nitroanilide + H2O => 4-Nitroaniline + Benzyloxycarbonyl-Ala-Ala-Nva; rate law Michaelis-Menten; pH 8.5, 25 °C; kcat 34.4 s^-1, Km(Benzyloxycarbonyl-Ala-Ala-Nva-p-nitroanilide) 2.41e-05 M